Text mining of the figure suggests these Homo sapiens genes: BCR, CD19, JAK1, SYK, LYN, RICTOR, ILK, MTOR, PTEN, PDK1, TSC2, TSC1, GAL, PDCD4, XIAP, MDM2, PFKFB2, BAD, BAX, MYT1, CCND1, GAB1, GAB2, IRS1

Caption: The AKT signaling pathway. AKT is activated by PI3K, which itself is activated by several upstream signaling pathways such as insulin receptors, receptor tyrosine kinases, G protein coupled receptors, cytokine receptors, etc. After activation, it targets several downstream molecules and change their activity by phosphorylation or complex formation. AKT is involved in cell proliferation, glucose metabolism, cell survival, cell cycle, protein synthesis, and in neuronal morphology and plasticity by regulation of several downstream molecules shown in this figure. AKT is involved in cell proliferation through interaction with a number of proteins involved in cell cycle, including Cyclin D1, p21Cip, p27Kip, Myt1, and Wee1. AKT also plays a crucial role in cell survival through interaction with Bad, MDM2 and the subsequent regulation of p53, FoxO1, Bcl-2, and Bax. AKT regulates glucose metabolism through regulation of GSK-3, PFKFB2, PIP5K, and AS160. It could also affect protein synthesis through interaction with S6 kinase, TSC1, and mTOR signaling. In more recent years, AKT's role in neurodegeneration was uncovered, mediated through phosphorylation of Huntingtin and Ataxin-1. AKT also has a role in synaptic plasticity, by phosphorylation of GABAA receptor. Pathway diagram reproduced courtesy of Cell Signaling Technology, Inc. (www.cellsignal.com).
Paper: AKT/GSK3 signaling pathway and schizophrenia. Effat S. Emamian. Front Mol Neurosci. 2012;5:33. PMC3304298, Figure 1
Pathway figure: AKT signaling pathway
